Category: CNC
Organism: Homo sapiens
Source: UniProt family, subfamily

Members (6):
- BACH1, BACH2, NFE2, NFE2L1, NFE2L2, NFE2L3